Reaction: L-proline (MNXM114) + O2 (MNXM735438) + H2O (WATER) = 2-oxopentanoate (MNXM4302) + NH4(+) (MNXM729302) + H2O2 (MNXM732620)
Not balanced or not checked.
Compounds:
- L-proline (MNXM114; chebi:60039), C5H9NO2, charge 0, SMILES O=C([O-])[C@@H]1CCC[NH2+]1
- O2 (MNXM735438; chebi:15379), O2, charge 0, SMILES O=O
- H2O (WATER; mnx:WATER), H2O, charge 0, SMILES [H]O[H]
- 2-oxopentanoate (MNXM4302; chebi:28644), C5H7O3, charge -1, SMILES CCCC(=O)C(=O)[O-]
- NH4(+) (MNXM729302; chebi:28938), H4N, charge 1, SMILES [H][N+]([H])([H])[H]
- H2O2 (MNXM732620; chebi:16240), H2O2, charge 0, SMILES [H]OO[H]

The same reaction in each source database:
- SABIO-RK: H2O + L-Proline + O2 = NH3 + H2O2 + 2-Oxopentanoate

Names: L-amino-acid oxidase; L-pipecolate oxidase
EC numbers: 1.4.3.2 (L-amino-acid oxidase); 1.5.3.7 (L-pipecolate oxidase)
Source identifiers: SABIO-RK 10070
MetaNetX MNXR129413
